Regulon: YtrA regulon
Organism: Staphylococcus carnosus subsp. carnosus TM300
Source: RegPrecise 3
Regulator type: Transcription factor
Regulation mode: repressor
Size: 5 genes in 1 operons
Method: comparative genomics reconstruction; positions are relative to the first gene's start codon
Biological process: Hypothetical ABC transporter
Regulator family: GntR/Others
Regulator locus tag: Sca_1508
Regulog: YtrA - Staphylococcaceae

Regulated operons:
- ytrA-ytrB-SA1746-SA1745-SA1744. Sites: TGTATATATACAATATATACA at -128 (score 6.9); TGTGTATACTGTGTATATACA at -38 (score 6.8). Genes: ytrA (Sca_1508): transcription regulator GntR family; ytrB (Sca_1507): ABC transporter (ATP-binding protein); SA1746 (Sca_1506): putative membrane protein; SA1745 (Sca_1505): ABC transporter (ATP-binding protein); SA1744 (Sca_1504): putative membrane protein.
